Regulon: LldR regulon
Species: Neisseria meningitidis MC58
Database: RegPrecise 3
Biological process: Lactate utilization
Effector: L-lactate
Regulator family: GntR/Others
Regulator locus tag: NMB1711
Regulog: LldR - Various betaproteobacteria
Regulator type: Transcription factor
Regulation mode: repressor
Size: 3 genes in 3 operons
Method: comparative genomics reconstruction; positions are relative to the first gene's start codon

Regulated operons:
Operon lldP
  Sites: AATTGGACTGACCAATC at -221 (score 5.8); AATTGGTTTGACCACTA at 15 (score 5.1)
  lldP (NMB1712): L-lactate permease
Operon lldP
  Site: AATTGGTCTTACCAATT at -110 (score 6.3)
  lldP (NMB0543): L-lactate permease
Operon lldR
  Site: GATTGGTCAGTCCAATT at -226 (score 5.3)
  lldR (NMB1711): Lactate-responsive regulator LldR, GntR family
